Organism: multiple species (generic pathway)

Steps (the source gives no order; links and order are inferred where one step's product is used by another):

(1) Heterodimer association
TUB + MyD88 -> MyD88/TUB
Takes place in: cytosol
Where:
  MyD88: family of Drosophila melanogaster Myd88
  MyD88/TUB = complex of MyD88, TUB
Next: step 2

(2) Heterodimer association
SPZ dimer/ TL dimer + MyD88/TUB -> SPZ dimer/ TL dimer/ MyD88/TUB {form 1}
Takes place in: cytosol
Where:
  SPZ dimer/ TL dimer = complex of 2 SPZ, 2 TL {active}
  SPZ (as a complex) = complex of SPZ
  SPZ: family of Drosophila melanogaster spz
  TL {active} (as a complex) = complex of TL {active}
  TL: family of Drosophila melanogaster Tl
  SPZ dimer/ TL dimer/ MyD88/TUB {form 1} = complex of 2 SPZ, TUB, 2 TL {active}, MyD88
Next: step 3

(3) Heterodimer association
PLL + SPZ dimer/ TL dimer/ MyD88/TUB {form 1} -> SPZ dimer/ TL dimer/ MyD88/TUB/ PLL
Takes place in: cytosol
Where:
  PLL: family of Drosophila melanogaster pll
  SPZ dimer/ TL dimer/ MyD88/TUB/ PLL = complex of MyD88, TUB {active}, 2 SPZ, 2 TL {active}, PLL {active}
Next: step 4

(4) State transition
SPZ dimer/ TL dimer/ MyD88/TUB/ PLL -> SPZ dimer/ TL dimer/ MyD88/TUB/ PLL
Takes place in: cytosol
Enzyme or catalyst: PLL {active}
Next: step 5

(5) Dissociation
SPZ dimer/ TL dimer/ MyD88/TUB/ PLL -> SPZ dimer/ TL dimer/ MyD88/TUB {form 2} + PLL {active}
Takes place in: cytosol
Where:
  SPZ dimer/ TL dimer/ MyD88/TUB {form 2} = complex of MyD88, 2 SPZ, 2 TL {active}, TUB {active}
Next: step 6

(6) Unknown transition
PLL {active} -> unknown protein
Takes place in: cytosol
Next: step 7, step 8

(7) State transition
DIF dimer CACT -> DIF dimer phospho CACT
Takes place in: cytosol
Enzyme or catalyst: unknown protein
Where:
  DIF dimer CACT = complex of CACT, 2 DIF
  CACT: family of Drosophila melanogaster cact
  DIF (as a complex) = complex of DIF
  DIF dimer phospho CACT = complex of CACT, 2 DIF
Next: step 12

(8) State transition
DL_dimer CACT -> DL dimer phosphoCACT
Takes place in: cytosol
Enzyme or catalyst: unknown protein
Where:
  DL_dimer CACT = complex of 2 DL, CACT
  DL (as a complex) = complex of DL
  DL: family of Drosophila melanogaster dl
  DL dimer phosphoCACT = complex of 2 DL, CACT
Next: step 9

(9) Heterodimer association
DL dimer phosphoCACT + SLMB -> DL dimer phosphoCACT SLMB
Takes place in: cytosol
Where:
  SLMB: family of Drosophila melanogaster slmb
  DL dimer phosphoCACT SLMB = complex of SLMB, 2 DL, CACT
Next: step 10

(10) State transition
DL dimer phosphoCACT SLMB -> DL/DIF dimer phosphoCACT UBI SLMB
Takes place in: cytosol
Enzyme or catalyst: SLMB
Where:
  DL/DIF dimer phosphoCACT UBI SLMB = complex of SLMB, 2 DL, CACT
Next: step 11

(11) Dissociation
DL/DIF dimer phosphoCACT UBI SLMB -> SLMB + DL dimer phosphoCACT UBI
Takes place in: cytosol
Where:
  DL dimer phosphoCACT UBI = complex of CACT, 2 DL
Next: step 15, step 12, step 9

(12) Heterodimer association
DIF dimer phospho CACT + SLMB -> DIF dimer/CACT SLMB
Takes place in: cytosol
Where:
  DIF dimer/CACT SLMB = complex of SLMB, CACT, 2 DIF
Next: step 13

(13) State transition
DIF dimer/CACT SLMB -> DIF dimer phosphoCACT UBI SLMB
Takes place in: cytosol
Enzyme or catalyst: SLMB
Where:
  DIF dimer phosphoCACT UBI SLMB = complex of SLMB, 2 DIF, CACT
Next: step 14

(14) Dissociation
DIF dimer phosphoCACT UBI SLMB -> DIF dimer phospho UBI CACT + SLMB
Takes place in: cytosol
Where:
  DIF dimer phospho UBI CACT = complex of CACT, 2 DIF
Next: step 17, step 12, step 9

(15) Dissociation
DL dimer phosphoCACT UBI -> 2 DL + CACT
Takes place in: cytosol
Next: step 16, step 19

(16) Transport
2 DL [cytosol] -> 2 DL [nucleus]

(17) Dissociation
DIF dimer phospho UBI CACT -> CACT + 2 DIF
Takes place in: cytosol
Next: step 18, step 19

(18) Transport
2 DIF [cytosol] -> 2 DIF [nucleus]

(19) State transition
CACT -> (degraded)
Takes place in: cytosol

(20) Truncation
2 SPZ full length -> 2 SPZ + ?
Enzyme or catalyst: SPE {active} | EA {active}
Where:
  SPZ full length (as a complex) = complex of SPZ full length
  SPZ full length: family of Drosophila melanogaster spz
  SPE: family of Drosophila melanogaster SPE
  EA: family of Drosophila melanogaster ea
Next: step 21

(21) Heterodimer association
TL [cytosol] + 2 SPZ -> SPZ dimer/TL [cytosol]
Where:
  SPZ dimer/TL = complex of TL, 2 SPZ

(22) Heterodimer association
SPE {active} + SPN27A -> SPN27A SPE
Where:
  SPN27A: family of Drosophila melanogaster Spn27A
  SPN27A SPE = complex of SPN27A, SPE

(23) Heterodimer association
EA {active} + SPN27A -> EA/SPN27A
Where:
  EA/SPN27A = complex of EA, SPN27A

(24) State transition
TL -> 2 TL {active}
Takes place in: cytosol

These steps make up the pathway: Toll_pathway_drosophila
PANTHER Pathway P06217

In Drosophila, the Toll pathway establishes the embryonic dorsoventral axis and triggers innate immune responses to infection, along with the Imd pathway.
In response to Gram-positive bacterial and fungal pathogens, the Toll pathway is activated. Lysine-type peptidoglycans, present in many Gram-positive bacteria, interact with soluble receptors PGRP-SA and PGRP-SD and trigger a serine protease cascade which results in the enzymatic processing of the full-length Spatzle (SPZ) dimer ligand. The final serine protease in the cascade is believed to be Easter (EA) in dorsoventral formation and Spatzle-processing enzyme aka SPE (CG16705) in an innate immunity response.
The processed SPZ dimer binds to the extracellular part of the Toll (TL) receptor at the plasma membrane. This causes TL to activate and dimerise through its cytoplasmic domains. In response to this activity, the adaptor proteins MYD88, Tube (TUB), and the Ser/Thr kinase Pelle (PLL) are recruited to the TL receptor cytoplasmic region to form the ‘signalling complex’. PLL is activated, autophosphorylates and then dissociates from the ‘signalling complex’. The next stage is unclear but it is believed that PLL and an unknown kinase tentatively labelled the ‘Cactus kinase’ phosphorylate NF-kappaB inhibitor orthologue, Cactus (CACT). CACT is complexed to NF-kappaB orthologue dimers of either Dorsal (DL) in dorsoventral polarity or Dorsal-related immunity factor, Dif (DIF) in the innate immunity response. The phosphorylated CACT is ubiquitinated and degraded by the 26S proteasome, releasing the free DL/DIF dimer. This translocates to the nucleus where it activates transcription of genes encoding a battery of antimicrobial peptides in the immune response or genes that organise dorsoventral patterning.